# Orphenadrine H1-Antihistamine Immune Response Action Pathway (SMP0175111)

Organism: Homo sapiens
Category: Metabolite Pathway / Drug Action

## Summary
Orphenadrine is a muscarinic antagonist and H1 anti-histamine used as an adjunct for the symptomatic relief of musculoskeletal pain and discomfort. H1-antihistamines interfere with the agonist action of histamine at the H1 receptor and are administered to attenuate inflammatory process in order to treat conditions such as allergic rhinitis, allergic conjunctivitis, and urticaria. H1-antihistamines act on H1 receptors in T-cells to inhibit the immune response, in blood vessels to constrict dilated blood vessels, and in smooth muscles of lungs and intestines to relax those muscles. H1-antihistamines interfere with the agonist action of histamine at the H1 receptor and are administered to attenuate inflammatory process in order to treat conditions such as allergic rhinitis, allergic conjunctivitis, and urticaria. Reducing the activity of the NF-κB immune response transcription factor through the phospholipase C and the phosphatidylinositol (PIP2) signalling pathways also decreases antigen presentation and the expression of pro-inflammatory cytokines, cell adhesion molecules, and chemotactic factors. Furthermore, lowering calcium ion concentration leads to increased mast cell stability which reduces further histamine release. First-generation antihistamines readily cross the blood-brain barrier and cause sedation and other adverse central nervous system (CNS) effects (e.g. nervousness and insomnia). Second-generation antihistamines are more selective for H1-receptors of the peripheral nervous system (PNS) and do not cross the blood-brain barrier. Consequently, these newer drugs elicit fewer adverse drug reactions.

## Proteins
Nuclear factor NF-kappa-B p105 subunit (NFKB1, P19838); Inositol 1,4,5-trisphosphate receptor type 1 (ITPR1, Q14643); Protein kinase C alpha type (PRKCA, P17252); Voltage-dependent P/Q-type calcium channel subunit alpha-1A (CACNA1A, O00555); Voltage-dependent L-type calcium channel subunit beta-1 (CACNB1, Q02641); Voltage-dependent calcium channel subunit alpha-2/delta-2 (CACNA2D2, Q9NY47); Histamine H1 receptor (HRH1, P35367); Phospholipase

## Genes in the diagram
PRKCB, GNAQ, PLCB1

## Compounds and other labels in the diagram
Antigen; Calcium; diacylglycerol; Histamine; Inhibition; Inositol 1,4,5-trisphosphate; Orphenadrine; Phosphatidylinositol 4,5-bisphosphate; Protein

## References
PMID 22035879, PMID 7913608, PMID 2174351, PMID 29126136, PMID 11118617, PMID 10760467, PMID 9628581, PMID 7945203, PMID 7852357, PMID 7500840, PMID 11176968, PMID 10049321, PMID 8898206, PMID 1385409, PMID 1309651, PMID 7916667, PMID 9880589, PMID 10766861